Glycerol degradation via glycerol kinase pathway in Shewanella sp. (strain MR-7)

Class: Polyol metabolism

Sub-pathway: sn-glycerol 3-phosphate from glycerol
Step 1 of 1: Glycerol kinase, gene glpK (Shewmr7_0373), UniProt Q0HZS9, EC 2.7.1.30
  glycerol + ATP = sn-glycerol 3-phosphate + ADP + H(+) [RHEA:21644]
  Regulation: Inhibited by fructose 1,6-bisphosphate (FBP).
  Evidence for the pathway: by sequence model
